Relations of Homo sapiens TGM1 in Comparative Toxicogenomics Database, through Pathway Commons
Pathway Commons computed the links between genes from records about chemicals. Many just mean that two genes share a chemical or a treatment in the cited papers.

TGM1 has its expression controlled by TGFB1 [PMID 30165855].
TGM1 is affected by 1,8-cineole [PMID 36331666]; 17beta-estradiol [PMID 25321415, 30165855, 36828454]; 2,3,7,8-tetrachlorodibenzodioxine [PMID 16960034, 16985168, 23152189, 24161567, 27562557, 33387578]; 9-cis-retinoic acid [PMID 8853895, 15982314]; Arsenic [PMID 32525701]; CGP 52608 [PMID 28238834]; Ca ++ [PMID 10469331]; Lactic Acid [PMID 30851411]; N(alpha)-methyl-L-tryptophan [PMID 31054353]; Resveratrol [PMID 16985168]; aflatoxin B1 [PMID 19770486, 21641981]; all-trans-4-oxoretinoic acid [PMID 15982314]; all-trans-retinoic acid [PMID 1318502, 7505756, 8396608, 10697544, 10953040, 15982314 and 3 more]; antimonite [PMID 32076005]; aristolochic acid A [PMID 33212167]; arotinoid acid [PMID 8853895]; arsenite(3-) [PMID 32076005]; avobenzone [PMID 31016361]; benzo[a]pyrene [PMID 27901495, 35870112]; benzo[e]pyrene [PMID 30157460]; beta-naphthoflavone [PMID 24161567]; bexarotene [PMID 8853895]; bis(2-chloroethyl) sulfide [PMID 25102026]; bis(2-ethylhexyl) phthalate [PMID 31163220]; bisphenol A [PMID 32145629, 33221593, 34973380, 35192832, 36828454].
TGM1 is affected by calcitriol [PMID 16002434]; cisplatin [PMID 27392435]; cortisol [PMID 11485391]; cyclosporin A [PMID 19770486, 27989131]; dicrotophos [PMID 28302478]; isotretinoin [PMID 15982314]; leflunomide [PMID 28988120]; methapyrilene [PMID 30157460]; nickel atom [PMID 25583101]; phenobarbital [PMID 35881160]; phorbol 13-acetate 12-myristate [PMID 10866668, 11485391]; sodium arsenate [PMID 11485391]; sodium arsenite [PMID 11485391]; sulforaphane [PMID 31838189]; tris(2-butoxyethyl) phosphate [PMID 29024780]; zearalenone [PMID 36828454].
TGM1 is in a complex with RORA.